Biosynthetic pathway of sphingolipid de novo synthesis
Intracellular APP Domain  Regulates Serine-Palmitoyl-CoA Transferase  Expression and Is Affected in Alzheimer's Disease. Marcus O. W. Grimm, et al. Int J Alzheimers Dis. 2011;2011:695413. PMC3109855, F1
